Organism: Homo sapiens

Complexes listed under this subunit:
1. [this subunit] x2 [PDB; PDB:8f5s, PDB:8f5f]

Subunit: BCKDK